Succinyl-CoA + Acetoacetic acid = Succinic acid + Acetoacetyl-CoA ( Butanoate metabolism )

Organism: Homo sapiens
Source: INOH (Pathway Commons 12) MI0021690

Steps:

(1) Transference
Succinyl-CoA + Acetoacetic acid <=> Succinic acid + Acetoacetyl-CoA
Compartment: cell
Enzyme or catalyst: OXCT1
Follows, from another pathway: NAD+ + (R)-3-Hydroxy-butanoic acid = NADH + Acetoacetic acid ( Butanoate metabolism ); (S)-3-Hydroxy-3-methyl-glutaryl-CoA = Acetyl-CoA + Acetoacetic acid ( Butanoate metabolism ); 2 Acetyl-CoA = CoA + Acetoacetyl-CoA ( Butanoate metabolism ); NAD+ + (S)-3-Hydroxy-butanoyl-CoA = NADH + Acetoacetyl-CoA ( Butanoate metabolism )

Participating genes (1): OXCT1